ADI1 (Homo sapiens): relations recorded in HumanCyc
The pairs below are inferred automatically from reactions and complexes. Any citations are for those, not for the pair itself.

ADI1 catalyses a step that precedes the step catalysed by CTBP1 [PMID 1715781]; MTHFD1 [PMID 1881876, 3053686, 3871768, 17786183]; MTHFD1L [PMID 16171773].